Relations of Homo sapiens GLUD1P3 in Comparative Toxicogenomics Database, through Pathway Commons

GLUD1P3 is affected by N,N-diethyl-m-toluamide [PMID 28991164]; dicrotophos [PMID 28302478]; fipronil [PMID 28991164].